Pathway: L-threonine biosynthesis
Organism: Caldanaerobacter subterraneus subsp. tengcongensis (strain DSM 15242 / JCM 11007 / NBRC 100824 / MB4) (Thermoanaerobacter tengcongensis)

Class: Amino-acid biosynthesis

Sub-pathway: L-threonine from L-aspartate
Step 4 of 5: Homoserine kinase, gene thrB (TTE2618), UniProt Q8R711, EC 2.7.1.39
  L-homoserine + ATP = O-phospho-L-homoserine + ADP + H(+) [RHEA:13985]
  Location: Cytoplasm
  Evidence for the pathway: by sequence model
